Reaction: UDP (MNXM1102128) + Hyp(4-b1)Ara(2-a1)Gal (MNXM149071) = UDP-alpha-D-galactose (MNXM1104754) + Hyp(4-b1)Ara (MNXM147484)
Not balanced or not checked.
Compounds:
- UDP (MNXM1102128; chebi:58223), C9H11N2O12P2, charge -3, SMILES O=C1C=CN([C@@H]2O[C@H](COP(=O)([O-])OP(=O)([O-])[O-])[C@@H](O)[C@H]2O)C(=O)N1
- Hyp(4-b1)Ara(2-a1)Gal (MNXM149071; biggM:4hproaragal)
- UDP-alpha-D-galactose (MNXM1104754; chebi:66914), C15H22N2O17P2, charge -2, SMILES O=C1C=CN([C@@H]2O[C@H](COP(=O)([O-])OP(=O)([O-])O[C@H]3O[C@H](CO)[C@H](O)[C@H](O)[C@H]3O)[C@@H](O)[C@H]2O)C(=O)N1
- Hyp(4-b1)Ara (MNXM147484; biggM:4hproara)

The same reaction in each source database:
- BiGG: UDP C9H11N2O12P2 + Hyp(4-b1)Ara(2-a1)Gal = UDPgalactose + Hyp(4-b1)Ara
- ModelSEED: UDP-galactose + Hyp(4-b1)Ara = UDP + Hyp(4-b1)Ara(2-a1)Gal

Names: UDP-galactose:O-glycan 1,2-alpha-D-galactosyltransferase (4hproaragal); R_A2GALT1

Source identifiers: BiGG A2GALT1, ModelSEED rxn35321
MetaNetX MNXR180904
